# Trehalose Degradation I (Low Osmolarity) (SMP0002109, PW002097)

Organism: Escherichia coli
Category: Metabolite Pathway / Metabolic

## Description
In E.coli, trehalose can be only synthesized with high osmolarity, and if the osmolarity is low, then the source of trehalose can be only obtained from external via transportation with trehalose PTS permease. However, sugar can be degraded with both low or high osmolarity in E.coli. Glucokinase can phosphorylate free gluocose into glucose-6-phosphate and both glucose-6-phosphate moieties enter glycolysis.

## Proteins
Glucose-specific phosphotransferase enzyme IIA component (crr, P69783); Trehalose-6-phosphate hydrolase (treC, P28904); Glucokinase (glk, P0A6V8); Phosphocarrier protein HPr (ptsH, P0AA04); PTS system trehalose-specific EIIBC component (treB, P36672)

## Metabolites
Adenosine diphosphate; Adenosine triphosphate; Glucose 6-phosphate; Hydrogen Ion; Water; α,α-Trehalose 6-phosphate; α,α-trehalose; β-D-Glucopyranuronic acid; β-D-Glucose 6-phosphate

## Reactions
1. α,α-trehalose [Periplasmic Space] + HPr - phosphorylated [Cytosol] => α,α-Trehalose 6-phosphate [Cytosol] + HPr [Cytosol]; catalysed by trehalose PTS permease (treB, crr) in Inner Membrane; EC 2.7.1.69
2. Water + α,α-Trehalose 6-phosphate => β-D-Glucopyranuronic acid + β-D-Glucose 6-phosphate; catalysed by Trehalose-6-phosphate hydrolase (treC); EC 3.2.1.93
3. β-D-Glucopyranuronic acid + Adenosine triphosphate => Adenosine diphosphate + Hydrogen Ion + Glucose 6-phosphate; catalysed by Glucokinase (glk)

## Linked pathways
Pentose Phosphate (SMP0121065) via β-D-Glucose 6-phosphate

## References
PMID 7608078, PMID 8083158, PMID 7610040, PMID 9278503, PMID 9023215, PMID 9205837, PMID 2457575, PMID 2411636, PMID 2960675, PMID 8764513